Equation: small RNA 3'-end nucleotide + S-adenosyl-L-methionine = small RNA 3'-end 2'-O-methylnucleotide + S-adenosyl-L-homocysteine + H(+)
Left side:
- small RNA 3'-end nucleotide: GENERIC:10415; reactive part a 3'-terminal ribonucleotide residue (CHEBI:74896)
- S-adenosyl-L-methionine [S-adenosyl-L-methionine zwitterion]: CHEBI:59789; formula C15H23N6O5S, charge 1; SMILES C[S+](CC[C@H]([NH3+])C(=O)[O-])C[C@H]1O[C@@H](n2cnc3c(N)ncnc32)[C@H](O)[C@@H]1O
Right side:
- small RNA 3'-end 2'-O-methylnucleotide: GENERIC:10416; reactive part a 3'-terminal 2'-O-methylribonucleotide residue (CHEBI:74898)
- S-adenosyl-L-homocysteine [S-adenosyl-L-homocysteine zwitterion]: CHEBI:57856; formula C14H20N6O5S, charge 0; SMILES Nc1ncnc2c1ncn2[C@@H]1O[C@H](CSCC[C@H]([NH3+])C(=O)[O-])[C@@H](O)[C@H]1O
- H(+) [hydron]: CHEBI:15378; formula H, charge 1; SMILES [H+]
Reaction SMILES (left to right): *[C@@H]1O[C@H](COP(*)(=O)[O-])[C@@H](O)[C@H]1O.C[S+](CC[C@H]([NH3+])C(=O)[O-])C[C@H]1O[C@@H](N2C=NC3=C2N=CN=C3N)[C@H](O)[C@@H]1O>>*[C@@H]1O[C@H](COP(*)(=O)[O-])[C@@H](O)[C@H]1OC.NC1=NC=NC2=C1N=CN2[C@@H]1O[C@H](CSCC[C@H]([NH3+])C(=O)[O-])[C@@H](O)[C@H]1O.[H+]
Status: approved, chemically balanced.

Enzymes curated in Swiss-Prot (13 proteins, 13 organisms):
- Caenorhabditis elegans: henn-1 (P34283; experimental; PMID:22829772, PMID:22536158, PMID:22548001)
- Danio rerio (Zebrafish) (Brachydanio rerio): henmt1 (Q568P9; experimental; PMID:20859253)
- Drosophila melanogaster (Fruit fly): Hen1 (Q7K175; experimental; PMID:17604629, PMID:17606638)
- Mus musculus (Mouse): Henmt1 (Q8CAE2; experimental; PMID:17652135, PMID:18029764)
- Tetrahymena thermophila (strain SB210): HEN1 (Q230X8; experimental; PMID:19240163)
- Arabidopsis thaliana (Mouse-ear cress): HEN1 (Q9C5Q8; curator inference)
- Bombyx mori (Silk moth): (H9JDT2; by similarity)
- Gallus gallus (Chicken): HENMT1 (E1BVR9; by similarity)
- Homo sapiens (Human): HENMT1 (Q5T8I9; by similarity)
- Macaca fascicularis (Crab-eating macaque) (Cynomolgus monkey): HENMT1 (Q4R3W5; by similarity)
- Rattus norvegicus (Rat): Henmt1 (Q32PY6; by similarity)
- Schizosaccharomyces pombe (strain 972 / ATCC 24843) (Fission yeast): SPBC336.05c (Q9UST9)
- Xenopus tropicalis (Western clawed frog) (Silurana tropicalis): henmt1 (C0IN03; by similarity)

Literature: PMID:15705854, PMID:19812675, PMID:19240163, PMID:16111943

Enzyme classification: EC 2.1.1.386, small RNA 2'-O-methyltransferase
Gene Ontology function: GO:0090486 small RNA 2'-O-ribose methyltransferase activity
Cross-references: MetaCyc RXN-23262
Rhea entry RHEA:37887.
